Gene cluster studied by experiment.
Organism: Lactobacillus rhamnosus
Genome: FM179324.1, 40411-43234
Loci: Lc705_p00049-Lc705_p00050
Evidence: RNA-Seq, differential gene expression
PMID: 30332787

Genes in order:

LC705_p00049 (ebgA), 1-1881 (+): CAZyme, GH2
LC705_p00050 (lacZ), 1865-2824 (+): Beta-galactosidase small subunit

This is human milk oligosaccharide degradation locus of Lactobacillus rhamnosus (PUL0159).